D+ synthesis pathways
The Role of NAD+, SIRTs Interactions in Stimulating and Counteracting Carcinogenesis. Ekaterina Podyacheva, et al. Int J Mol Sci. 2023 May;24(9). PMC10178434, F2

D+ synthesis pathways. In the De novo biosynthetic pathway, tryptophan is converted to quinolinic acid in 6 steps of enzymatic reactions, which is then converted to nicotinic acid mononucleotide (NAMN) by the enzyme quinolinate phosphoribosyltransferase (QPRT). The Preiss-Handler pathway is initiated by NA phosphoribosyltransferase (NAPRT) to form NAMN. NAMN is further converted to NA adenine dinucleotide (NAAD) by NMN adenylyl transferase enzymes (NMNAT1-3). Finally, NAAD is converted to NAD+ via an amidation reaction catalyzed by the enzyme NAD+ synthase (NADSYN). The Core Recycling and Salvage Pathways are the shortest pathways for NAD+ synthesis from NAM and NR (2 steps). NAM is converted to NMN by the rate-limiting nicotinamide phosphoribosyl transferase (NAMPT). NMN is also a product of NR phosphorylation by NR kinases (NRK1-2). The subsequent conversion of NMN to NAD+ is catalyzed by NMNAT1-3 enzymes. Further, the synthesized NAD+ is used in the functioning of NAD+-dependent enzymes (SIRTs, PARPs). As a result of their reaction (deacetylation, poly-ADP-ribosylation, respectively), NAM is formed again, which later turns into NMN using the intracellular form of NAM-phosphoribosyltransferase. NA, nicotinic acid; NAAD, NA adenine dinucleotide; NADSYN, NAD+ synthetase; NAM, nicotinamide; NAMN, NA mononucleotide; NMN, NAM mononucleotide; NMNAT, NMN adenylyltransferase; NR, nicotinamide riboside; NRK, NR kinase.

Possible Homo sapiens genes, matched automatically to the figure's text: NAPRT, NMNAT3, NMNAT1, NMNAT2, NAMPT
